Pathway: tRNA-queuosine biosynthesis
Organism: Polynucleobacter asymbioticus (strain DSM 18221 / CIP 109841 / QLW-P1DMWA-1) (Polynucleobacter necessarius subsp. asymbioticus)

Class: tRNA modification

Member: S-adenosylmethionine:tRNA ribosyltransferase-isomerase, gene queA (Pnuc_1788), UniProt A4SZT7, EC 2.4.99.17
  7-aminomethyl-7-carbaguanosine(34) in tRNA + S-adenosyl-L-methionine = epoxyqueuosine(34) in tRNA + adenine + L-methionine + 2 H(+) [RHEA:32155]
  Location: Cytoplasm
  Function: Transfers and isomerizes the ribose moiety from AdoMet to the 7-aminomethyl group of 7-deazaguanine (preQ1-tRNA) to give epoxyqueuosine (oQ-tRNA).
  Evidence for the pathway: by sequence model
